Pathway figure: Model illustrating the mode of action of RLTPR in T cells
Paper: The scaffolding function of the RLTPR protein explains its essential role for CD28 co-stimulation in mouse and human T cells. Romain Roncagalli, et al. J Exp Med. 2016 Oct 17;213(11):2437-2457. PMC5068240, F10
Text mining of the figure suggests these Homo sapiens genes: CD28, GRB2, GRAP2, CD4

Caption: A model illustrating the mode of action of RLTPR in T cells. RLTPR is required for coupling CD28 to PKC-θ and CARMA-1, two proximal effectors of the CD28 signaling pathway. RLTPR exists as constitutive dimer and contains a putative HD. The CPI motif of RLTPR molecules is constitutively associated with a CP, conferring actin-uncapping properties to RLTPR molecules. As a result, RLTPR molecules are thought to remodel the cortical actin cytoskeleton upon T cell activation. Our data demonstrated, however, that the RLTPR CPI motif is dispensable for co-stimulation via CD28 and the development of T reg and effector memory CD4+ T cells. In contrast, the LRR domain, the noncanonical PH domain, and the PRR of RLTPR are each mandatory for co-stimulation via CD28. By disrupting the structure of the LRR domain, the L432 mutation found in Rltprbas mice prevents the association of RLTPR with CARMA1, thereby abrogating CD28-mediated co-stimulatory signals. Whether the PRR region of RLTPR is coupled to the PYAP motif found in the CD28 cytoplasmic tail via the GRB2 or GRAP2 adaptors remains to be demonstrated. CD28 likely exerts both RLTPR-dependent and -independent functions.
